Class: protein

Ligands:
1. BAZ2-ICR (inhibitor, inhibition; pKd 6.8; human; PMID 25719566)
2. GSK2801 (inhibitor, binding, selective; pKd 6.9; human)
3. compound 1 [PMID: 25719566] (inhibitor, inhibition; pIC50 4.6; human; PMID 25719566)
4. compound 7 [PMID: 25719566] (inhibitor, inhibition; pIC50 6.0; human; PMID 25719566)

Target: bromodomain adjacent to zinc finger domain 2B
Family: Non-enzymatic BRD containing proteins
Genes: human BAZ2B; mouse Baz2b; rat Baz2b